A glycan

Properties:
- Mass: 738.6
- Composition: (Gal)1 (GalA)1 (Kdo)1 (Man)1

Name of this glycan: (Gal)1 (GalA)1 (Kdo)1 (Man)1
KEGG glycan G08570

Cross-references:
- CCSD
- GlyTouCan: G89372KH
- JCGGDB: JCGG-STR014090
